Ethaverine hydrochloride
KEGG drug D07927
Also called: Ethaquin (TN)

Properties:
* Formula: C24H29NO4. HCl
* Exact mass: 431.1863
* Mol weight: 431.95

Efficacy:
* Antispasmodic

Comment:
* Papaverine derivative
* Chemical structure group: DG01238

Cross-references:
* CAS: 985-13-7
* PubChem: 96024622
* LigandBox: D07927
* J-GLOBAL: J300.653K
